androstane-3,17-diol glucuronide
Sus scrofa, Comparative Toxicogenomics Database, MeSH C028895

Effects on cell and tissue processes:
- [deoxynivalenol affects regulation of cellular metabolic process] which results in increased abundance of androstane-3,17-diol glucuronide, in Intestinal Mucosa, Cell Line (PMID 35307453)
